pristinin A3 biosynthetic gene cluster from Streptomyces pristinaespiralis (MIBiG BGC0002303)

Organism: Streptomyces pristinaespiralis (NCBI taxon 38300)
Biosynthetic class: ribosomal, RiPP
Locus: CP011340.1, positions 4374106-4390172. Evidence linking the locus to the compound: Gene expression correlated with compound production
Annotation: completeness unknown, quality questionable.

Compounds
pristinin A3: SMILES C=C1NC(=O)C(NC(=O)C(C)NC(=O)C(NC(=O)C(C)NC(=O)C(C)NC(=O)C(C)NC(=O)C2CSC(C)C(N(C)C)C(=O)N/C(=C\C)C(=O)C3CCCC3C(=O)NC(C(C)C)C(=O)N2)C(C)C)CSCC(C(=O)NC(C)C(=O)NC(C)C(=O)NC(C)C(=O)NC(C)C(=O)NC(C)C(=O)NC(C)C(=O)NC(C(=O)NC(C)C(=O)NCC(=O)NC(C)C(=O)NC2C(=O)NC(CC3=CC=C(O)C=C3)C(=O)NC(CCC(=O)O)C(=O)NC(C)C(=O)NCC(=O)N/C=C\SC2C)C(C)CC)NC(=O)C(CC2=C[NH]C3=CC=CC=C23)NC(=O)/C(=C/C)NC1=O; database ids npatlas:NPA032995

Genes, in cluster order
SPRI_3755 (ALC22061.1; 333 aa, + strand): LuxR family transcriptional regulator
SPRI_3756 (ALC22062.1; 94 aa, - strand): hypothetical protein
SPRI_3757 (ALC22063.1; 145 aa, + strand): hypothetical protein
SPRI_3758 (ALC22064.1; 839 aa, - strand): peptidase M16 domain-containing protein. predicted role: biosynthetic, additional; domains Peptidase_M16, Peptidase_M16_C
SPRI_3759 (ALC22065.1; 295 aa, - strand): flavoprotein. predicted role: biosynthetic; domains APH
SPRI_3760 (ALC22066.1; 191 aa, - strand): flavoprotein. predicted role: biosynthetic, additional; domains Flavoprotein
SPRI_3761 (ALC22067.1; 330 aa, - strand): 5,10-methylene tetrahydromethanopterin reductase. predicted role: biosynthetic, additional
SPRI_3762 (ALC22068.1; 604 aa, - strand): ABC transporter ATP-binding protein. predicted role: transport
SPRI_3763 (ALC22069.1; 438 aa, - strand): ABC transporter
SPRI_3764 (ALC22070.1; 299 aa, - strand): ABC transporter ATP-binding protein. predicted role: transport
SPRI_3765 (ALC22071.1; 355 aa, - strand): carminomycin 4-O-methyltransferase. predicted role: biosynthetic, additional
SPRI_3766 (ALC22072.1; 62 aa, - strand): hypothetical protein
SPRI_3767 (ALC22073.1; 59 aa, - strand): hypothetical protein
SPRI_3768 (ALC22074.1; 64 aa, - strand): hypothetical protein
SPRI_3769 (ALC22075.1; 321 aa, - strand): hypothetical protein. predicted role: biosynthetic; domains HopA1
SPRI_3770 (ALC22076.1; 380 aa, - strand): Hypothetical protein. predicted role: biosynthetic; domains APH
SPRI_3771 (ALC22077.1; 91 aa, - strand): hypothetical protein

References: PMID 33351797